MNXR181292: alcohol dehydrogenase [NAD(P)+]

Reaction: (1S,2S,4R)-endo-fenchol + NADP(+) = (R)-(+)-citronellal + NADPH
Not balanced or not checked.
Compounds:
- (1S,2S,4R)-endo-fenchol (MNXM1371317; chebi:15405), C10H18O, charge 0, SMILES CC1(C)[C@@H]2CC[C@@](C)(C2)[C@@H]1O
- NADP(+) (MNXM5; chebi:58349), C21H25N7O17P3, charge -3, SMILES NC(=O)C1=CC=C[N+]([C@@H]2O[C@H](COP(=O)([O-])OP(=O)([O-])OC[C@H]3O[C@@H](N4C=NC5=C4N=CN=C5N)[C@H](OP(=O)([O-])[O-])[C@@H]3O)[C@@H](O)[C@H]2O)=C1
- (R)-(+)-citronellal (MNXM5387; chebi:299), C10H18O, charge 0, SMILES CC(C)=CCC[C@@H](C)CC=O
- NADPH (MNXM738702; chebi:57783), C21H26N7O17P3, charge -4, SMILES NC(=O)C1=CN([C@@H]2O[C@H](COP(=O)([O-])OP(=O)([O-])OC[C@H]3O[C@@H](N4C=NC5=C4N=CN=C5N)[C@H](OP(=O)([O-])[O-])[C@@H]3O)[C@@H](O)[C@H]2O)C=CC1
EC numbers: 1.1.1.71 (alcohol dehydrogenase [NAD(P)(+)])

The same reaction in each source database:
- ModelSEED rxn35957 (alcohol dehydrogenase [NAD(P)+]; ALCOHOL-DEHYDROGENASE-NADP+-RXN.c.metaexp.CPD-12885_CPD-685_NADP_NADPH; alcohol dehydrogenase [NAD(P)]; alcohol:NAD(P)+ oxidoreductase; aldehyde reductase (NADPH/NADH); retinal reductase): NADP + H+ + Fenchyl alcohol = NADPH + (R)-(+)-Citronellal
